Relations of Homo sapiens ACVR1C in Comparative Toxicogenomics Database, through Pathway Commons
Gene-to-gene relations here were derived automatically, often by joining two papers through a shared chemical. They need not mean that one gene acts on the other.

ACVR1C has its expression controlled by ESR2 [PMID 20404318]; INS [PMID 28628672].
ACVR1C is affected by 17beta-estradiol [PMID 20404318]; 2,2-(2-Chlorophenyl-4'-chlorophenyl)-1,1-dichloroethene [PMID 19422813]; 2-palmitoylglycerol [PMID 37199045]; 3,4-dichloroaniline [PMID 24172598]; 3-isobutyl-1-methyl-7H-xanthine [PMID 28628672]; 4,4'-sulfonyldiphenol [PMID 31601247]; DDD [PMID 19422813]; DDE [PMID 19422813]; Gold [PMID 25523186]; Lactic Acid [PMID 30851411]; aflatoxin B1 [PMID 20106945, 27153756]; aldrin [PMID 19422813]; benzo[a]pyrene [PMID 21839799, 21871943, 22228805, 27901495]; bisphenol A [PMID 28628672]; butanal [PMID 26079696]; cisplatin [PMID 21224400]; copper(II) sulfate [PMID 19549813]; cyclosporin A [PMID 20106945]; dexamethasone [PMID 25047013, 28628672]; dieldrin [PMID 19422813]; diuron [PMID 24172598]; fonofos [PMID 22847954]; indometacin [PMID 28628672]; lead(0) [PMID 19921347]; melphalan [PMID 22363485].
ACVR1C is affected by nickel atom [PMID 25583101]; parathion [PMID 22847954]; silicon dioxide [PMID 23806026]; terbufos [PMID 22847954]; trichostatin A [PMID 24935251]; tris(2-butoxyethyl) phosphate [PMID 29024780]; urethane [PMID 28818685]; valproic acid [PMID 24935251, 25979313, 29154799].